Organism: Homo sapiens
Source: HGNC, mainclass

Members (6):
- ASCC3, DHX36, ERCC3, HELLS, HELQ, INO80

Category: DexD/H helicases